KPNA3: pathway-derived functional interactions
Reactome functional interaction network. Organism: Homo sapiens.

KPNA3 is acted on by [catalysis] AAAS, NDC1, NUP107, NUP133, NUP153, NUP155, NUP160, NUP188, NUP205, NUP210, NUP214, NUP35, NUP37, NUP42, NUP43, NUP50, NUP54, NUP58, NUP62, NUP85, NUP88, NUP93, NUP98, POM121, POM121C, RAE1, RANBP2, SEC13, SEH1L, TPR.
KPNA3 is inhibited by (-) [inhibition] ISG15.